MNXR205962: reaction in the MetaNetX namespace

Reaction: (9Z,12Z,15Z)-octadecatrienoyl-CoA (MNXM1104785) + (S)-carnitine (MNXM1105736) = Alpha-Linolenyl carnitine (MNXM1372416) + CoA (MNXM727276)
Mass and charge balanced.
Compounds:
- (9Z,12Z,15Z)-octadecatrienoyl-CoA (MNXM1104785; chebi:74034), C39H60N7O17P3S, charge -4, SMILES CC/C=C\C/C=C\C/C=C\CCCCCCCC(=O)SCCNC(=O)CCNC(=O)[C@H](O)C(C)(C)COP(=O)([O-])OP(=O)([O-])OC[C@H]1O[C@@H](N2C=NC3=C2N=CN=C3N)[C@H](O)[C@@H]1OP(=O)([O-])[O-]
- (S)-carnitine (MNXM1105736; chebi:11060), C7H15NO3, charge 0, SMILES C[N+](C)(C)C[C@@H](O)CC(=O)[O-]
- Alpha-Linolenyl carnitine (MNXM1372416; chebi:185041), C25H43NO4, charge 0, SMILES CC/C=C\C/C=C\C/C=C\CCCCCCCC(=O)O[C@@H](CCC(=O)[O-])[N+](C)(C)C
- CoA (MNXM727276; chebi:57287), C21H32N7O16P3S, charge -4, SMILES CC(C)(COP(=O)([O-])OP(=O)([O-])OC[C@H]1O[C@@H](N2C=NC3=C2N=CN=C3N)[C@H](O)[C@@H]1OP(=O)([O-])[O-])[C@@H](O)C(=O)NCCC(=O)NCCS

The same reaction in each source database:
- VMH LNLNCACPT1: L-Carnitine + alpha-Linolenoyl-CoA => Coenzyme A + alpha-linolenyl carnitine
- VMH LNLNCACPT2: Coenzyme A + alpha-linolenyl carnitine => L-Carnitine + alpha-Linolenoyl-CoA
